Reaction: Terpendole I (MNXM1100326) + dimethylallyl diphosphate (MNXM132) = terpendole J (MNXM1100327) + diphosphate (MNXM11)
Mass and charge balanced.

The same reaction in each source database:
- KEGG: Terpendole I + Dimethylallyl diphosphate <=> Terpendole J + Diphosphate
- MetaCyc: terpendole I + prenyl diphosphate => terpendole J + diphosphate
- ModelSEED: DMAPP + Terpendole I = PPi + H+ + Terpendole J
- ModelSEED: DMAPP + terpendole I = PPi + H+ + terpendole J

Names: dimethylallyl-diphosphate:terpendole-I dimethylallyl-O-transferase; terpendole I dimethylallyltransferase
EC numbers: 2.5.1; 2.5.1.-
Source identifiers: KEGG R10380, MetaCyc RXN-15961, ModelSEED rxn40195, ModelSEED rxn45382
MetaNetX MNXR150821
